CRX: innate immunity interactions
Curated in InnateDB. Organism: Homo sapiens.

AES interacts with CRX (physical association). two hybrid, PMID 25416956